Regulation of heart looping enabled by fam222ba and fam222bb Drer
Organism: Danio rerio
Type: Gene Ontology causal activity model
Gene products: fam222ba, fam222bb

Activities:
1. activity of fam222ba [PMID 42632841]
   is causally upstream of or within regulation of heart looping [PMID 42632841]

2. activity of fam222bb [PMID 42632841]
   is causally upstream of or within regulation of heart looping [PMID 42632841]